# T2-induced deoxynucleotide kinase
EC 2.7.4.12
Class: Transferases > Transferring phosphorus-containing groups > Phosphotransferases with a phosphate group as acceptor
Systematic name: ATP:(d)NMP phosphotransferase

## Reaction
  ATP + dGMP (or dTMP) = ADP + dGDP (or dTDP)

## Reactions in KEGG
  2'-Deoxy-5-hydroxymethylcytidine-5'-diphosphate + ADP <=> 5-Hydroxymethyldeoxycytidylate + ATP (R00140)
  ATP + dGMP <=> ADP + dGDP (R02090)
  ATP + dTMP <=> ADP + dTDP (R02094)

## Substrates
  ATP; dGMP; dTMP

## Products
  ADP; dGDP; dTDP

## Pathways
  Pyrimidine metabolism (map00240)

## Comment
  dTMP and dAMP can act as acceptors; dATP can act as donor.

## Orthologs
  Straboviridae T-even-induced deoxynucleotide kinase (gp1, K19797)

## History
  EC 2.7.4.12 created 1972

## References
  BELLO LJ and BESSMAN MJ. The enzymology of virus-infected bacteria. IV. Purification and properties of the deoxynucleotide kinase induced by bacteriophage T2. J Biol Chem 238:1777-87 (1963) PMID:13967158
